Organism: Arabidopsis thaliana
EC: 3.1.1.n2

Function:
Catalyzes the demethylation of isoprenylcysteine methylesters. In vitro, is specific for N-acetyl-S-farnesyl-L-cysteine methyl ester (AFCme) and has low activity toward N-acetyl-S-geranyl-L-cysteine methyl ester (AGCme). Acts as a positive regulator of ABA signaling. May be involved in the demethylation and inactivation of isoprenylated negative regulators of abscisic acid (ABA) signaling. Carboxyl methylation is a reversible and potentially regulated step in the post-translational modification of prenylated proteins.

Reactions catalysed:
Water + Protein C-terminal S-farnesyl-L-cysteine methyl ester => Methanol + Protein C-terminal S-farnesyl-L-cysteine

Enzyme or complex: Isoprenylcysteine alpha-carbonyl methylesterase (Isoprenylcysteine alpha-carbonyl methylesterase ICME, ICME, UniProt Q94AS5)